A lipid-related gene of Drosophila melanogaster (LIPID MAPS Proteome Database).

Catalytic Activity: A very-long-chain acyl-CoA + malonyl-CoA = CoA + a very-long-chain 3-oxoacyl-CoA + CO(2).
Similarity: Belongs to the ELO family.
GO function: fatty acid elongase activity (IDA)
GO process: fatty acid elongation (ISS); fatty acid elongation, unsaturated fatty acid (IDA); long-chain fatty acid biosynthetic process (IDA); pheromone biosynthetic process (IMP)
GO component: integral component of membrane (IEA)
Domains: ELO family

This is Elo68alpha, Elongase 68alpha (Drosophila melanogaster).